Pathway figure: Canonical and noncanonical functions of the apoptotic machinery
Paper: Death of developing neurons: New insights and implications for connectivity. Martijn P.J. Dekkers, et al. J Cell Biol. 2013 Nov 11;203(3):385-393. PMC3824005, F3
Candidate Homo sapiens genes, from OCR of the figure and alias matching: AKT1, NMNAT2, BAX

Caption: Canonical and noncanonical functions of the apoptotic machinery. (A) The apoptotic machinery is not only involved in eliminating cells destined to die, but is also a central player in refining neuronal connectivity, by regulating synaptic transmission and by generating the adult connectivity through axon pruning (; ). But how the canonical and noncanonical roles of the apoptotic machinery are interlinked and spatially restricted is not well understood. (B) In the adult nervous system, the pro-apoptotic proteins BAX, caspase 9, and caspase 3 promote weakening of synapses (long-term depression [LTD]; ; ; ), while the anti-apoptotic proteins Bcl-Xl and the IAP survivin promote synaptic strengthening (long-term potentiation [LTP]; Li et al., 2008a; ). It is unclear how the activation of these pathways is restricted to a single synapse, but a recent review suggested that the proteasomal degradation of activated caspases may prevent their diffusion (). (C) Caspase activation is now known to be required for axon pruning during development to generate the adult refined connectivity (; ). Different pathways are activated depending on the stimulus leading to degeneration. Growth factor deprivation during development leads to activation the executor caspases 3 and 6 () through the intrinsic apoptotic pathway, although its core protein Apaf1 does not seem to be required for this process (). On the other hand, a traumatic injury leads to reduced influx of NMNAT2 into the axon, which negatively affects the stability and function of mitochondria and leads to an increased calcium concentration (). The effector caspase, caspase 6, is dispensable for this form of axonal degeneration (; ). Regulatory proteins such as the IAPs and also the proteasome seem to play a role in limiting the extent of activation to the degenerating part of the axon (; ; ). (D) Simplified schematic of the main pro- and anti-apoptotic components. DISC, death-induced signaling complex. IAP, inhibitor of apoptosis protein. See for details.
